Osr2 (MGI:MGI:1930813)
GO-CAM causal activity model. Organism: Mus musculus.

Annotated activities:
- Osr2 has DNA-binding transcription activator activity, RNA polymerase II-specific [PMID 15670784]
- Osr2 has DNA-binding transcription repressor activity, RNA polymerase II-specific [PMID 15670784]
- Osr2 acts causally upstream of or within negative regulation of transcription by RNA polymerase II [PMID 15670784]
- Osr2 acts causally upstream of or within embryonic skeletal system morphogenesis [PMID 15175245]
- Osr2 acts causally upstream of or within positive regulation of cell population proliferation [PMID 15175245]
- Osr2 acts causally upstream of or within positive regulation of transcription by RNA polymerase II [PMID 15670784]
Other statements:
- Osr2 (located in nucleus) [PMID 15670784]